# Orexin B
KEGG compound C16106

[Properties]
Sequence: Arg Ser Gly Pro Pro Gly Leu Gln Gly Arg Leu Gln Arg Leu Leu Gln Ala Ser Gly Asn His Ala Ala Gly Ile Leu Thr Met-NH2
Type: Peptide
Organism: Homo sapiens

[Classification]
Bioactive peptides > Neuropeptides > Feeding-related peptide

[Cross-references]
CAS: 205599-76-4
PubChem: 47205416
ChEBI: 80320
NIKKAJI: J1.030.100I
